Organism: Rattus norvegicus
Source: CORUM
Cell line: brain
Purification: pull down
Reference: PMID 12223541

Subunits (4):
- Actn1 (actinin, alpha 1): Alpha-actinin-1
- Camk2a (calcium/calmodulin-dependent protein kinase II alpha): Calcium/calmodulin-dependent protein kinase type II subunit alpha
- Cdk5 (cyclin-dependent kinase 5): Cyclin-dependent-like kinase 5
- Cdk5r1 (cyclin-dependent kinase 5 regulatory subunit 1): Cyclin-dependent kinase 5 activator 1

Complex: Cdk5-p35-CaMKII(alpha)-(alpha)actinin1 complex
Functions: mitotic cell cycle; regulation of cell cycle; intracellular signal transduction; cell migration; neurogenesis; generation of neurons; neuron differentiation; brain development
Disease: Cdk5 might be a potential drug target for the treatment of neurodegenerative diseases.
